Candidate Homo sapiens genes, from OCR of the figure and alias matching: BMP7, GREM1, BGN, BMP2, BMP4, MMP12, RUNX2, TIMP1, SOSTDC1, SERPINE1, ACVRL1, BMPR2, SMAD1, CREBBP, MSX1, ACVR1, DLX5, ID2, COL3A1, ID4, TGFB1, CXCR4

Caption: Schematic shows regulation and expression relationships between genes related to canonical SMAD signaling after burn injury. Within adipose tissue, 28 of 75 genes within the BMP-mediated SMAD canonical signaling pathway were up-regulated after burn injury (n = 244 burn patients, n = 35 control patients). Genes that were up-regulated at least twofold compared to controls are noted by red, whereas down-regulation of at least twofold compared to controls is indicated by green, with the actual ratio of up- or down-regulation indicated by the numbers below the gene names.
Paper: Treatment of heterotopic ossification through remote ATP hydrolysis. Jonathan R. Peterson, et al. Sci Transl Med. ;6(255):255ra132-255ra132. PMC4353731, Fig. 1
Pathway figure: Treatment of heterotopic ossification through remote ATP hydrolysis
